Regulon: XylR regulon
Organism: Rhizobium leguminosarum bv. viciae 3841
Source: RegPrecise 3
Regulator type: Transcription factor
Regulation mode: repressor
Size: 6 genes in 4 operons
Method: comparative genomics reconstruction; positions are relative to the first gene's start codon
Biological process: Xylose utilization
Effector: Xylose
Regulator family: LacI
Regulator locus tag: RL4178
Regulog: XylR - Rhizobiales

Regulated operons:
Operon COG5001
  Site: AATGATGCACGTACGTCAGT at -72 (score 5.2)
  COG5001 (RL1519): Predicted signal transduction protein containing a membrane domain, an EAL and a GGDEF domain
Operon xynA
  Site: TGTGATGTACGTACAGCAAA at -50 (score 6)
  xynA (RL2788): Beta-xylosidase (EC 3.2.1.37)
Operon COG3576
  Site: TCTGAGGTACGTACATCATA at -115 (score 6.2)
  COG3576 (RL1181): Predicted flavin-nucleotide-binding protein structurally related to pyridoxine 5'-phosphate oxidase
Operon xylR-xylB-xylA
  Site: TTTGATTTACGTACATCAAA at -48 (score 6.6)
  xylR (RL4178): Transcriptional regulator for xylose utilization, LacI family
  xylB (RL4177): Xylulose kinase (EC 2.7.1.17)
  xylA (RL4176): Xylose isomerase (EC 5.3.1.5)
